# N-Citryputrescine
KEGG compound C23103

[Properties]
- Formula: C10H18N2O6
- Exact mass: 262.1165
- Mol weight: 262.26

[Pathways]
- Biosynthesis of various siderophores (map00975)
- Metabolic pathways (map01100)
- Biosynthesis of secondary metabolites (map01110)

[Modules]
- Rhizoferrin biosynthesis, ornithine + citrate => rhizoferrin (M01057)

[Cross-references]
- PubChem: 520621145
